# epothilone polyketide synthase D
KEGG ortholog K16397
Symbol: epoD

## Pathways
Type I polyketide structures (map01052)

## Functional classification
KEGG Orthology (KO) > Brite Hierarchies > Protein families: metabolism > Polyketide biosynthesis proteins
Polyketide biosynthesis proteins > Polyketide synthase (PKS) > PKS-NRPS hybrid > Bacterial type (modular) > Epothilone synthetase

## References
Julien B et al. Isolation and characterization of the epothilone biosynthetic gene cluster from Sorangium cellulosum. Gene 249:153-60 (2000) PMID:10831849
